Bcl-2 Superfamily (Transporter Classification Database)

The Bcl-2 Superfamily includes two families in TCDB, the Bcl-2 family (TC# 1.A.21), consisting of homologues, some of which form transmembrane pores, and the Bim Family (8.A.69), members of which influence apoptosis, either positively or negatively, and interact with TOM complex proteins (TC# 3.A.8).
1.A.21 - The Bcl-2 (Bcl-2) Family8.A.69 - The Pro-apoptotic Bcl-2-Family Protein Bim (Bim) Family